UDP-N-acetyl-D-galactosamine biosynthesis I
Source: HumanCyc, through Pathway Commons. Organism: Homo sapiens.
Pathway Commons derived these pairs by rule from the database's reactions. Any PMIDs belong to those reactions, and may not test the pair.

Relations between its molecules:
UDP-N-acetyl-alpha-D-glucosamine(2-) is consumed under control of GALE [PMID 15175331].
UDP-N-acetyl-alpha-D-glucosamine(2-) is used to produce UDP-N-acetyl-alpha-D-galactosamine(2-).
GALE controls production of UDP-N-acetyl-alpha-D-galactosamine(2-) [PMID 15175331].

Genes (1): GALE
Small molecules (2): UDP-N-acetyl-alpha-D-galactosamine(2-); UDP-N-acetyl-alpha-D-glucosamine(2-)